FBXL15: innate immunity interactions
Curated in InnateDB. Organism: Homo sapiens.

- CUL1 physically associates with FBXL15 (physical association). anti tag coimmunoprecipitation, epithelial cell, embryonic kidney cell line, PMID 21145461